Mitochondrial and ROS metabolism (part 1 of 2)
Parkinson's Disease Map. Organism: Homo sapiens.

Reactions and influences:
1. superoxide + H+ => O2 + hydrogen peroxide (catalysed by SOD3:Zn2+:Cu2+)
2. hydrogen peroxide + glutathione => H2O + glutathione disulfide (catalysed by GPX3)
3. hydrogen peroxide + glutathione => H2O + glutathione disulfide (catalysed by GPX6:GPX5)
4. H2O [neuron] + Zn2+ [Golgi] + Cu1+:ATOX1 [neuron] + SOD3 [Golgi] + ATP [neuron] => ADP [neuron] + phosphate(3-) [neuron] + Cu2+:Zn2+:SOD3 [Golgi] + ATOX1 [neuron] (several steps; catalysed by ATP7A [Golgi])
5. Cu2+:Zn2+:SOD3 [Golgi] => SOD3:Zn2+:Cu2+ (several steps)
6. Zn2+:Cu1+:CCS [neuron] + SOD1:Zn2+ [neuron] => Zn2+:SOD1:Cu1+:CCS [neuron] (several steps)
7. Zn2+:SOD1:Cu1+:CCS [neuron] => Zn2+:Cu1+:CCS [neuron] + Cu2+:Zn2+:SOD1 {oxidized} {active} [neuron] (catalysed by Zn2+:SOD1:Cu1+:CCS [neuron])
8. superoxide [neuron] + H+ [neuron] => hydrogen peroxide [neuron] + O2 [neuron] (catalysed by Cu2+:Zn2+:SOD1 {oxidized} {active} [neuron])
9. O2 [neuron] + NADPH [neuron] => H+ [neuron] + superoxide [neuron] + NADP+ [neuron] (catalysed by NOX2 (CYBB:CYBA:NCF4:NCF2:NCF1) [phagocytic vesicle])
10. O2 [neuron] + NADPH [neuron] => H+ [neuron] + superoxide [neuron] + NADP+ [neuron] (catalysed by NOX4:CYBA:NOX5:CYBB [ER])
11. superoxide [neuron] + NO [neuron] => peroxynitrite [neuron]
12. peroxynitrite [neuron] + TXN [neuron] => hC TXN:hC TXN (TXN {oxidized}) [neuron] + nitrite [neuron] + H2O [neuron] (catalysed by PRDX5 [neuron])
13. H+ [neuron] + hC TXN:hC TXN (TXN {oxidized}) [neuron] + NADPH [neuron] => TXN [neuron] + NADP+ [neuron] (catalysed by TXNRD1:FAD [neuron])
14. TXN [neuron] + hydrogen peroxide [neuron] => hC TXN:hC TXN (TXN {oxidized}) [neuron] + H2O [neuron] (catalysed by PRDX1 [neuron], PRDX2 [neuron], PRDX5 [neuron])
15. NADPH [neuron] + glutathione disulfide [neuron] + H+ [neuron] => glutathione [neuron] + NADP+ [neuron] (catalysed by FAD:GSR [neuron])
16. pyruvate [neuron] + H+ [neuron] => pyruvate [mitochondrial matrix] + H+ [mitochondrial matrix] (transport; catalysed by mitochondrial pyruvate carrier (MPC1:MPC2) [mitochondrial matrix]; PMID 11945601, 27928028)
17. glutathione [neuron] + hydrogen peroxide [neuron] => glutathione disulfide [neuron] + H2O [neuron] (catalysed by GSTP1:PRDX6 [neuron], GPX1 [neuron], GPX2 [neuron])
18. glutathione [neuron] => glutathione [mitochondrion] (PMID 23283974)
19. glutathione [mitochondrion] => glutathione [mitochondrial matrix] (transport; catalysed by SLC25A11 [mitochondrial matrix], SLC25A10 [mitochondrial matrix]; PMID 25024695, 23283974)
20. hydrogen peroxide [mitochondrial matrix] + glutathione [mitochondrial matrix] => H2O [mitochondrial matrix] + glutathione disulfide [mitochondrial matrix] (catalysed by GPX1 [mitochondrial matrix], GPX4 [mitochondrial matrix]; PMID 19427899)
21. H+ [mitochondrial matrix] + glutathione disulfide [mitochondrial matrix] + NADPH [mitochondrial matrix] => glutathione [mitochondrial matrix] + NADP(+) [mitochondrial matrix] (catalysed by GSR [mitochondrial matrix]; PMID 19427899)
22. isocitric acid [mitochondrial matrix] + NADP(+) [mitochondrial matrix] => CO2 [mitochondrial matrix] + H+ [mitochondrial matrix] + 2-oxoglutaric acid [mitochondrial matrix] + NADPH [mitochondrial matrix] (catalysed by isocitrate dehydrogenase (IDH2:Mn2+) [mitochondrial matrix]; PMID 12207025)
23. H+ [mitochondrial matrix] + TXN {oxidized} [mitochondrial matrix] + NADPH [mitochondrial matrix] => TXN {reduced} [mitochondrial matrix] + NADP(+) [mitochondrial matrix] (catalysed by TXNRD2 [mitochondrial matrix], TXNRD1 [mitochondrial matrix]; PMID 19427899)
24. H+ [mitochondrial matrix] + NADPH [mitochondrial matrix] + NAD(+) [mitochondrial matrix] => H+ [mitochondrial matrix] + NADP(+) [mitochondrial matrix] + NADH [mitochondrial matrix] (catalysed by NNT [mitochondrial matrix]; PMID 19427899, 23216354)
25. hydrogen peroxide [mitochondrial matrix] + TXN {reduced} [mitochondrial matrix] => H2O [mitochondrial matrix] + TXN {oxidized} [mitochondrial matrix] (catalysed by PRDX1 [mitochondrial matrix], PRDX2 [mitochondrial matrix], PRDX5 [mitochondrial matrix], PRDX6 [mitochondrial matrix]; PMID 19427899, 23939310)
26. peroxynitrite [mitochondrial matrix] + TXN {reduced} [mitochondrial matrix] => TXN {oxidized} [mitochondrial matrix] + nitrite [mitochondrial matrix] + H2O [mitochondrial matrix] (catalysed by PRDX5 [mitochondrial matrix])
27. oxaloacetate(2-) [mitochondrial matrix] + acetyl-CoA [mitochondrial matrix] + H2O [mitochondrial matrix] => citrate(3-) [mitochondrial matrix] + coenzyme A [mitochondrial matrix] (catalysed by CS [mitochondrial matrix]; PMID 9809442, 9792662)
28. pyruvate dehydrogenase complex (PDHX:DLAT:dihydrolipoamide dehydrogenase (E3) (DLD:FAD):pyruvate dehydrogenase (E1) (PDHA1 {phosphorylated at S271, phosphorylated at S264, phosphorylated at S203}:PDHB:thiamine(1+) diphosphate)) {phosphorylated} [mitochondrial matrix] + H2O [mitochondrial matrix] => pyruvate dehydrogenase complex (dihydrolipoamide dehydrogenase (E3) (DLD:FAD):PDHX:pyruvate dehydrogenase (E1) (PDHB:thiamine(1+) diphosphate:PDHA1):DLAT) [mitochondrial matrix] + phosphate(3-) [mitochondrial matrix] (catalysed by PDP2:FAD:PDPR [mitochondrial matrix], Mg2+ [mitochondrial matrix]; PMID 12676647)
29. fumaric acid [mitochondrial matrix] + H2O [mitochondrial matrix] => (S)-malate(2-) [mitochondrial matrix] (catalysed by fumarate hydratase (4xFH) [mitochondrial matrix]; PMID 8200987)
30. GP4G [mitochondrial matrix] + H2O [mitochondrial matrix] => GMP [mitochondrial matrix] + GTP [mitochondrial matrix] (catalysed by NUDT2 [mitochondrial matrix])
31. pyruvate dehydrogenase complex (PDHX:DLAT:dihydrolipoamide dehydrogenase (E3) (DLD:FAD):pyruvate dehydrogenase (E1) (PDHA1 {phosphorylated at S271, phosphorylated at S264, phosphorylated at S203}:PDHB:thiamine(1+) diphosphate)) {phosphorylated} [mitochondrial matrix] + H2O [mitochondrial matrix] => pyruvate dehydrogenase complex (dihydrolipoamide dehydrogenase (E3) (DLD:FAD):PDHX:pyruvate dehydrogenase (E1) (PDHB:thiamine(1+) diphosphate:PDHA1):DLAT) [mitochondrial matrix] + phosphate(3-) [mitochondrial matrix] (catalysed by FAD:PDPR:PDP1 [mitochondrial matrix], Mg2+ [mitochondrial matrix]; requires Ca2+ [mitochondrial matrix]; PMID 9395502, 15855260, 12676647, 20144582, 17532339, 9651365, 2479373)
32. NAD(+) [mitochondrial matrix] + L-glutamate(2-) [mitochondrial matrix] + H2O [mitochondrial matrix] => NADH [mitochondrial matrix] + ammonium [mitochondrial matrix] + 2-oxoglutaric acid [mitochondrial matrix] + H+ [mitochondrial matrix] (catalysed by GLUD1 [mitochondrial matrix])
33. NAD(+) [mitochondrial matrix] + 2-oxoglutaric acid [mitochondrial matrix] + coenzyme A [mitochondrial matrix] => NADH [mitochondrial matrix] + CO2 [mitochondrial matrix] + succinyl-CoA [mitochondrial matrix] + H+ [mitochondrial matrix] (catalysed by alpha-ketoglutarate dehydrogenase (Ca2+:2-oxoglutarate decarboxylase (E1) (OGDH:thiamine(1+) diphosphate):dihydrolipoamide succinyl-transferase (E2) (DBT:lipoamide):dihydrolipoamide dehydrogenase (E3) (FAD:DLD)) [mitochondrial matrix]; requires Ca2+ [mitochondrial matrix]; PMID 11752427, 20144582, 15946682, 9727038, 19413950, 2188967)
34. NAD(+) [mitochondrial matrix] + pyruvate [mitochondrial matrix] + coenzyme A [mitochondrial matrix] => CO2 [mitochondrial matrix] + H+ [mitochondrial matrix] + acetyl-CoA [mitochondrial matrix] + NADH [mitochondrial matrix] (catalysed by pyruvate dehydrogenase complex (dihydrolipoamide dehydrogenase (E3) (DLD:FAD):PDHX:pyruvate dehydrogenase (E1) (PDHB:thiamine(1+) diphosphate:PDHA1):DLAT) [mitochondrial matrix]; PMID 11752427, 15946682, 10679936, 15138885, 2188967, 16049940)
35. H+ [mitochondrial matrix] activates mitochondrial depolarization [mitochondrion] (PMID 15738989)
36. NADH [mitochondrial matrix] + oxaloacetate(2-) [mitochondrial matrix] + H+ [mitochondrial matrix] => (S)-malate(2-) [mitochondrial matrix] + NAD(+) [mitochondrial matrix] (catalysed by malate dehydrogenase 2 (2xMDH2) [mitochondrial matrix]; PMID 16740313)
37. superoxide [mitochondrial matrix] + H+ [mitochondrial matrix] => hydrogen peroxide [mitochondrial matrix] + O2 [mitochondrial matrix] (catalysed by SOD2; PMID 19427899)
38. H+ [mitochondrial matrix] + ubiquinol [mitochondrial matrix] + CYCS {oxidized} [mitochondrial matrix] => H+ [mitochondrion] + ubiquinone [mitochondrial matrix] + CYCS {reduced} [mitochondrial matrix] (catalysed by complex III (UQCRC2:UQCRC1:UQCR10:UQCRB:iron-sulfur subunit (UQCRFS1:iron-sulfur cluster):UQCRFS1P1:UQCRH:heme b:MT-CYB:UQCRQ:UQCR11:BCS1L) [mitochondrial matrix], CHCHD2:GHITM:CYCS {reduced} [mitochondrial matrix]; inhibited by myxothiazol [mitochondrial matrix]; PMID 19427899, 28589937)
39. H+ [mitochondrial matrix] + O2 [mitochondrial matrix] + CYCS {reduced} [mitochondrial matrix] => H+ [mitochondrion] + H2O [mitochondrial matrix] + CYCS {oxidized} [mitochondrial matrix] (catalysed by complex IV (COX7C:COX7A1:MT-CO1:COX5B:COX6A2:COX8A:MT-CO3:COX7A2L:MT-CO2:COX4I2:COX7A2:COX7B:COX5A:COX4I1:COX6A1) [mitochondrial matrix]; PMID 16199211)
40. H+ [mitochondrial matrix] + NADH [mitochondrial matrix] + ubiquinone [mitochondrial matrix] => ubiquinol [mitochondrial matrix] + NAD(+) [mitochondrial matrix] + H+ [mitochondrion] (catalysed by complex I (MT-ND3:NDUFV2:MT-ND4L:NDUFC2:alpha subcomplex (NDUFA6:NDUFA10 {phosphorylated at S250}:NDUFA8:NDUFA7:NDUFA5:NDUFA9:NDUFA12:NDUFA3:NDUFA1:NDUFA4:NDUFA2:NDUFA13:NDUFA11):NDUFV1:NDUFV3:MT-ND1:NDUFAF1:MT-ND4:MT-ND2:NDUFC1:MT-ND6:beta subcomplex (NDUFB2:NDUFB3:NDUFB1:NDUFB9:NDUFB4:NDUFB5:NDUFB11:NDUFB6:NDUFB10:NDUFB8:NDUFB7):Fe-S protein (NDUFS2:NDUFS3:NDUFS4:NDUFS5:NDUFS8:NDUFS7:NDUFS6:NDUFS1):MT-ND5:NDUFAB1) {active} [mitochondrial matrix]; inhibited by SNCA [mitochondrial matrix], SNCA {mutated A53T} [mitochondrial matrix]; PMID 18245082, 19427899, 20053987, 20887775)
41. superoxide [mitochondrial matrix] + H+ [mitochondrial matrix] => hydrogen peroxide [mitochondrial matrix] (PMID 19427899)
42. isocitric acid [mitochondrial matrix] + NAD(+) [mitochondrial matrix] => CO2 [mitochondrial matrix] + H+ [mitochondrial matrix] + 2-oxoglutaric acid [mitochondrial matrix] + NADH [mitochondrial matrix] (catalysed by isocitrate dehydrogenase 3 (IDH3G:Ca2+:IDH3A:IDH3B:Mn2+) [mitochondrial matrix]; requires Ca2+ [mitochondrial matrix], ADP [mitochondrial matrix]; PMID 20144582, 20435888, 14555658, 19413950, 17432878, 16737955)
43. (S)-malate(2-) [mitochondrial matrix] + NAD(+) [mitochondrial matrix] => NADH [mitochondrial matrix] + oxaloacetate(2-) [mitochondrial matrix] + H+ [mitochondrial matrix] (catalysed by malate dehydrogenase 2 (2xMDH2) [mitochondrial matrix]; PMID 16740313)
44. NAD(+) [mitochondrial matrix] => NADH [mitochondrial matrix] (catalysed by malate-aspartate shuttle [mitochondrial matrix]; PMID 23986233, 25809592, 23216354, 16368075)
45. pyruvate dehydrogenase complex (dihydrolipoamide dehydrogenase (E3) (DLD:FAD):PDHX:pyruvate dehydrogenase (E1) (PDHB:thiamine(1+) diphosphate:PDHA1):DLAT) [mitochondrial matrix] + ATP [mitochondrial matrix] => pyruvate dehydrogenase complex (PDHX:DLAT:dihydrolipoamide dehydrogenase (E3) (DLD:FAD):pyruvate dehydrogenase (E1) (PDHA1 {phosphorylated at S271, phosphorylated at S264, phosphorylated at S203}:PDHB:thiamine(1+) diphosphate)) {phosphorylated} [mitochondrial matrix] + ADP [mitochondrial matrix] (inhibited by pyruvate [mitochondrial matrix]; catalysed by NADH [mitochondrial matrix], acetyl-CoA [mitochondrial matrix], PDK isoforms (PDK4:PDK3:PDK2:PDK1) [mitochondrial matrix]; PMID 12676647, 9405293, 11485553, 8798399, 11486000, 15491150, 7499431)
46. ADP [mitochondrial matrix] + H+ [mitochondrion] => ATP [mitochondrial matrix] + H+ [mitochondrial matrix] (catalysed by complex V (ATP5MC3:ATP5MC2:ATP5MC1:ATP5PO:F(1) (ATP5F1C:ATP5F1A:ATP5F1B:ATP5F1E:ATP5F1D:ATP5F1EP2):ATP5IF1:ATP5MF:F(0) (ATP5PF:ATP5MGL:ATP5PB:MT-ATP8:ATP5PD:MT-ATP6:ATP5ME:ATP5MG)) [mitochondrial matrix]; PMID 19427899, 15734681)
47. ADP [mitochondrial matrix] + succinyl-CoA [mitochondrial matrix] + phosphate(3-) [mitochondrial matrix] => coenzyme A [mitochondrial matrix] + succinic acid [mitochondrial matrix] + ATP [mitochondrial matrix] (catalysed by Succinyl-CoA ligase (SUCLG1:SUCLA2) [mitochondrial matrix]; PMID 9765290, 9765291, 13181903, 15877282, 15234968, 10727444)
48. ATP [mitochondrial matrix] => ATP [mitochondrion] (transport; requires SLC25A6 [mitochondrial matrix], SLC25A4 [mitochondrial matrix], SLC25A5 [mitochondrial matrix]; PMID 18021939)
49. CO2 [mitochondrial matrix] + pyruvate [mitochondrial matrix] + ATP [mitochondrial matrix] => phosphate(3-) [mitochondrial matrix] + oxaloacetate(2-) [mitochondrial matrix] + ADP [mitochondrial matrix] (catalysed by PC [mitochondrial matrix])
50. GDP [mitochondrial matrix] + succinyl-CoA [mitochondrial matrix] + phosphate(3-) [mitochondrial matrix] => coenzyme A [mitochondrial matrix] + succinic acid [mitochondrial matrix] + GTP [mitochondrial matrix] (catalysed by Succinyl-CoA ligase (SUCLG2:SUCLG1) [mitochondrial matrix]; PMID 9765290, 9765291, 13181903, 17668387, 15234968, 10727444)
51. succinic acid [mitochondrial matrix] + complex II (SDHD:SDHC:Fe-S protein (SDHB:iron-sulfur cluster):flavoprotein (SDHA:FADH2)) [mitochondrial matrix] => fumaric acid [mitochondrial matrix] + complex II (SDHC:flavoprotein (FAD:SDHA):SDHD:Fe-S protein (SDHB:iron-sulfur cluster)) [mitochondrial matrix] (catalysed by complex II (SDHC:flavoprotein (FAD:SDHA):SDHD:Fe-S protein (SDHB:iron-sulfur cluster)) [mitochondrial matrix]; PMID 16143825)
52. complex II (SDHC:flavoprotein (FAD:SDHA):SDHD:Fe-S protein (SDHB:iron-sulfur cluster)) [mitochondrial matrix] + ubiquinone [mitochondrial matrix] => complex II (SDHD:SDHC:Fe-S protein (SDHB:iron-sulfur cluster):flavoprotein (SDHA:FADH2)) [mitochondrial matrix] + ubiquinol [mitochondrial matrix] (catalysed by complex II (SDHC:flavoprotein (FAD:SDHA):SDHD:Fe-S protein (SDHB:iron-sulfur cluster)) [mitochondrial matrix])
53. O2 [mitochondrion] => superoxide [mitochondrion] (catalysed by ubiquinol [mitochondrial matrix]; PMID 19427899)
54. superoxide [mitochondrion] + H+ [mitochondrion] => O2 [mitochondrion] + hydrogen peroxide [mitochondrion] (catalysed by Cu2+:Zn2+:SOD1 {oxidized} {active} [mitochondrion]; PMID 19427899)
55. superoxide [mitochondrion] + H+ [mitochondrion] => hydrogen peroxide [mitochondrion] (catalysed by SOD1 [mitochondrion]; PMID 19427899)
56. CYCS {oxidized} [mitochondrial matrix] + superoxide [mitochondrion] => CYCS {reduced} [mitochondrial matrix] + O2 [mitochondrion]
57. 2-oxoglutaric acid [mitochondrial matrix] + 4-hydroxybutyrate [mitochondrial matrix] => (S)-2-hydroxyglutaric acid [mitochondrial matrix] + succinic semialdehyde [mitochondrial matrix] (catalysed by ADHFE1 [mitochondrial matrix]; PMID 16435184, 3182820)
58. (S)-2-hydroxyglutaric acid [mitochondrial matrix] + succinic semialdehyde [mitochondrial matrix] => 2-oxoglutaric acid [mitochondrial matrix] + 4-hydroxybutyrate [mitochondrial matrix] (catalysed by ADHFE1 [mitochondrial matrix]; PMID 16435184, 3182820)
59. (S)-2-hydroxyglutaric acid [mitochondrial matrix] + FAD [mitochondrial matrix] => 2-oxoglutaric acid [mitochondrial matrix] + FADH2 [mitochondrial matrix] (catalysed by D2HGDH [mitochondrial matrix]; requires Zn2+ [mitochondrial matrix], Co2+ [mitochondrial matrix], Mn2+ [mitochondrial matrix]; PMID 7564244, 15070399, 16435184)
60. (S)-2-hydroxyglutaric acid [mitochondrial matrix] + FAD [mitochondrial matrix] => 2-oxoglutaric acid [mitochondrial matrix] + FADH2 [mitochondrial matrix] (catalysed by L2HGDH [mitochondrial matrix]; PMID 16005139, 15385440, 15548604)
61. (S)-malate(2-) [mitochondrial matrix] => fumaric acid [mitochondrial matrix] + H2O [mitochondrial matrix] (catalysed by fumarate hydratase (4xFH) [mitochondrial matrix]; PMID 8200987)
62. citrate(3-) [mitochondrial matrix] + (S)-malate(2-) [mitochondrial matrix] => citrate(3-) [mitochondrion] + (S)-malate(2-) [mitochondrion] (transport; requires SLC25A1 [mitochondrial matrix])
63. paraquat monocation radical (paraquat) [mitochondrial matrix] + O2 [mitochondrial matrix] => paraquat dication (paraquat:H+) [mitochondrial matrix] + superoxide [mitochondrial matrix] (PMID 18039652)
64. O2 [mitochondrial matrix] => superoxide [mitochondrial matrix] (catalysed by complex I (MT-ND3:NDUFV2:MT-ND4L:NDUFC2:alpha subcomplex (NDUFA6:NDUFA10 {phosphorylated at S250}:NDUFA8:NDUFA7:NDUFA5:NDUFA9:NDUFA12:NDUFA3:NDUFA1:NDUFA4:NDUFA2:NDUFA13:NDUFA11):NDUFV1:NDUFV3:MT-ND1:NDUFAF1:MT-ND4:MT-ND2:NDUFC1:MT-ND6:beta subcomplex (NDUFB2:NDUFB3:NDUFB1:NDUFB9:NDUFB4:NDUFB5:NDUFB11:NDUFB6:NDUFB10:NDUFB8:NDUFB7):Fe-S protein (NDUFS2:NDUFS3:NDUFS4:NDUFS5:NDUFS8:NDUFS7:NDUFS6:NDUFS1):MT-ND5:NDUFAB1) {active} [mitochondrial matrix]; PMID 19427899, 15262965)
65. O2 [mitochondrial matrix] => superoxide [mitochondrial matrix] (requires myxothiazol [mitochondrial matrix]; PMID 19427899, 15262965)
66. O2 [mitochondrial matrix] => superoxide [mitochondrial matrix] (requires rotenone [mitochondrial matrix]; PMID 15262965)
67. O2 [mitochondrial matrix] => superoxide [mitochondrial matrix] (PMID 19427899)
68. O2 [mitochondrial matrix] => superoxide [mitochondrial matrix] (catalysed by complex III (UQCRC2:UQCRC1:UQCR10:UQCRB:iron-sulfur subunit (UQCRFS1:iron-sulfur cluster):UQCRFS1P1:UQCRH:heme b:MT-CYB:UQCRQ:UQCR11:BCS1L) [mitochondrial matrix]; PMID 19427899, 15262965)
69. NO [mitochondrial matrix] + superoxide [mitochondrial matrix] => peroxynitrite [mitochondrial matrix]
70. paraquat dication (paraquat:H+) [mitochondrial matrix] => paraquat monocation radical (paraquat) [mitochondrial matrix] (catalysed by complex I (MT-ND3:NDUFV2:MT-ND4L:NDUFC2:alpha subcomplex (NDUFA6:NDUFA10 {phosphorylated at S250}:NDUFA8:NDUFA7:NDUFA5:NDUFA9:NDUFA12:NDUFA3:NDUFA1:NDUFA4:NDUFA2:NDUFA13:NDUFA11):NDUFV1:NDUFV3:MT-ND1:NDUFAF1:MT-ND4:MT-ND2:NDUFC1:MT-ND6:beta subcomplex (NDUFB2:NDUFB3:NDUFB1:NDUFB9:NDUFB4:NDUFB5:NDUFB11:NDUFB6:NDUFB10:NDUFB8:NDUFB7):Fe-S protein (NDUFS2:NDUFS3:NDUFS4:NDUFS5:NDUFS8:NDUFS7:NDUFS6:NDUFS1):MT-ND5:NDUFAB1) {active} [mitochondrial matrix], superoxide [mitochondrial matrix]; PMID 18039652)
71. superoxide [mitochondrial matrix] activates ROS [mitochondrial matrix] (PMID 20045723)
72. superoxide [mitochondrial matrix] + Fe3+ [mitochondrial matrix] => H+ [mitochondrial matrix] + O2 [mitochondrial matrix] + Fe2+ [mitochondrial matrix] (PMID 2172697)
73. hydroxyl [mitochondrial matrix] + Fe2+ [mitochondrial matrix] => hydroxide [mitochondrial matrix] + Fe3+ [mitochondrial matrix] (PMID 2172697)
74. hydrogen peroxide [mitochondrial matrix] + Fe2+ [mitochondrial matrix] => hydroxyl [mitochondrial matrix] + hydroxide [mitochondrial matrix] + Fe3+ [mitochondrial matrix] (PMID 2172697)
75. hydrogen peroxide [mitochondrial matrix] + hydroxyl [mitochondrial matrix] => H+ [mitochondrial matrix] + superoxide [mitochondrial matrix] + H2O [mitochondrial matrix] (PMID 2172697)
76. hydroxyl [mitochondrial matrix] activates ROS [mitochondrial matrix] (PMID 20045723)
77. hydrogen peroxide [mitochondrial matrix] => hydrogen peroxide [neuron] (transport; catalysed by AQP8 [mitochondrial matrix])
78. hydrogen peroxide [mitochondrial matrix] activates ROS [mitochondrial matrix] (PMID 20045723)
79. hydrogen peroxide [mitochondrial matrix] => H2O [mitochondrial matrix] + O2 [mitochondrial matrix] (catalysed by CAT [mitochondrial matrix]; PMID 20558743, 19427899)
80. H+ [mitochondrion] inhibits mitochondrial depolarization [mitochondrion] (PMID 15738989)
81. H+ [mitochondrion] activates H+ [mitochondrion] (PMID 19427899)